Myrtenal (cpd08736) in ModelSEED biochemistry

formula C10H14O, charge 0, mass 150.0; SMILES CC1(C)C2CC=C(C=O)C1C2; InChIKey KMRMUZKLFIEVAO-UHFFFAOYSA-N

KEGG C11939

Formed in:
- O2 + Myrtenol + A <=> 2 H2O + Myrtenal + AH2 (rxn07106, EC 1.1.-.-)
Consumed in:
- H2O + Myrtenal + A <=> Myrtenic acid + AH2 (rxn07107, EC 1.2.-.-)